Subunit: TP53
Organism: Homo sapiens

Complexes listed under this subunit:
TP53, HMGB1 [PDB; PDB:2ly4]
TP53, SMYD2 [PDB; PDB:3tg5]
TP53, SIRT3 [PDB; PDB:4fz3]
TP53, ANXA2 [PDB; PDB:7nmi]
TP53, CREBBP [PDB; PDB:1jsp]
TP53, GTF2H1 [PDB; PDB:2ruk]
TP53, TP53BP2 [PDB; PDB:1ycs]
TP53 x4, BBC3 [PDB; PDB:7dvd]
TP53, PPP1R13L [PDB; PDB:6rz3]
OGA x4, TP53 x4 [PDB; PDB:5un8]
TP53 x2, SETD7 x2 [PDB; PDB:1xqh]
TP53 x2, HDAC8 x2 [PDB; PDB:2v5w]
TP53 x4, ZNF568 x2 [PDB; PDB:8j8n]
TP53 x2, L3MBTL1 x3 [PDB; PDB:3oq5]
TP53, USP7 [PDB; PDB:2foj, PDB:2foo]
TP53 x2, ATM x2 [PDB; PDB:8oxo, PDB:8oxm]
Tp53-BAK1 complex: TP53, BAK1 [Compleat; PMID 12667443]
p53-SP1 complex: TP53, SP1 [CORUM, Compleat; PMID 15674334]
STIP-USP7-p53 complex: TP53, USP7, TFIP11 [CORUM; PMID 26460617]
TP53-TSPY1-USP7 complex: TP53, TSPY1, USP7 [CORUM; PMID 29748603]
YY1-MDM2-p53 complex: TP53, YY1, MDM2 [CORUM, Compleat; PMID 15210108]
Daxx-Axin-p53 complex: AXIN1, TP53, DAXX [CORUM, Compleat; PMID 17210684]
NUMB-TP53-MDM2 complex: TP53, NUMB, MDM2 [CORUM, Compleat; PMID 18172499]
FHL2-p53-HIPK2 complex: TP53, FHL2, HIPK2 [CORUM, Compleat; PMID 16343438]
Axin-p53-HIPK2 complex: AXIN1, TP53, HIPK2 [CORUM, Compleat; PMID 15526030]
P53-BARD1-KU70 complex: TP53, XRCC6, BARD1 [CORUM, Compleat; PMID 15782130]
Er-alpha-p53-hdm2 complex: ESR1, TP53, MDM2 [CORUM, Compleat; PMID 10766163]
hSIR2-p53 complex: TP53, SIRT1 [CORUM, Compleat, PDB; PMID 11672523; PDB:4zzj]
p53-BCL2 complex: TP53, BCL2L1 [CORUM, Compleat, PDB; PMID 12667443; PDB:2mej]
TP53 x2, TP53BP1 x2 [PDB; PDB:2mwp, PDB:1gzh, PDB:4x34, PDB:1kzy, PDB:5ecg, PDB:2mwo]
DAXX-Axin-p53-HIPK2 complex: AXIN1, TP53, HIPK2, DAXX [CORUM, Compleat; PMID 17210684]
Bcl-xL-p53-PUMA complex, DNA damage induced: TP53, BCL2L1, BBC3 [Compleat; PMID 16151013]
MSH2/6-BLM-p53-RAD51 complex: TP53, MSH2, MSH6, BLM, RAD51 [CORUM, Compleat; PMID 15064730]
FOXO3-TP53 complex, oxidative stress stimulated: FOXO3, TP53 [CORUM, Compleat; PMID 14976264]
TP53, SFN [PDB; PDB:6rwu, PDB:6rx2, PDB:6rkk, PDB:6rl6, PDB:6sin, PDB:6r5l, PDB:6rm5, PDB:6rkm]
p53-BCL2 complex: TP53, BCL2 [CORUM, Compleat, PDB; PMID 12667443; PDB:8hll, PDB:8hlm, PDB:8hln]
CNS-P53 complex: TP53, COPS2, GPS1, COPS6, COPS5, COPS8, COPS4, COPS7A, COPS3 [CORUM, Compleat; PMID 11285227]
p53-MDM2-MDM4 transcriptional regulation complex: MDM4, TP53, MDM2 [ComplexPortal; PMID 14755292, 14707283, 30689920]
p53-MDM2 complex: TP53 x2, MDM2 x2 [CORUM, ComplexPortal, PDB; PMID 22487680, 14755292, 14707283, 32335977; PDB:1ycr, PDB:4hfz]
p53 homotetramer complex: TP53 x2 [CORUM, PDB; PMID 15674341; PDB:6ff9, PDB:5o1i, PDB:4agq, PDB:6ggb, PDB:4kvp, PDB:1saf, PDB:4agm, PDB:6ggc]
p53-MDM4 transcriptional regulation complex: MDM4 x4, TP53 x4 [ComplexPortal, PDB; PMID 23002429, 19521340, 14755292, 30689920; PDB:2mwy, PDB:3dab]
chromatin assembly complex: TP53, NAP1L1, CHAF1A, CHAF1B, NAP1L3, NAP1L4, NAP1L2, NOC2L [Compleat; PMID 8976385, 8297347, 8789438, 9325046, 16322561, 7600578]